Relations of Homo sapiens SPEGNB in Comparative Toxicogenomics Database, through Pathway Commons

SPEGNB is affected by niclosamide [PMID 36318118]; triclosan [PMID 30510588].